Curated chemical-gene interactions, Comparative Toxicogenomics Database
Organism: Cavia porcellus

Interactions in context:
- the compound inhibits the reaction [ginsenoside Re results in increased phosphorylation of AKT1 protein] (PMID 16985185)

Effects on cell and tissue processes:
- the compound inhibits the reaction [ginsenoside Re results in increased positive regulation of delayed rectifier potassium channel activity], in Heart Ventricles, Myocytes, Cardiac (PMID 16985185)

Compound: SH-6 compound (MeSH C516024)
